Curated chemical-gene interactions, Comparative Toxicogenomics Database
Organism: Homo sapiens

Effects on cell and tissue processes:
- [Zoledronic Acid affects regulation of cellular metabolic process] which results in increased abundance of the compound, in Kidney Tubules, Proximal, Epithelial Cells, Cell Line (PMID 28871336)

Compound: N-acetylglucosamine-1-phosphate (MeSH C026146)
